Triethylenemelamine
Mus musculus, Comparative Toxicogenomics Database, MeSH D014265

Effects on cell and tissue processes:
- Triethylenemelamine results in increased apoptotic process, in Spermatozoa (PMID 30165057)
- Triethylenemelamine results in increased cellular response to DNA damage stimulus, in Bone Marrow (PMID 30165057)
- Triethylenemelamine results in increased cellular response to DNA damage stimulus, in Spermatozoa (PMID 30165057)
- Triethylenemelamine results in increased micronucleus organization, in Reticulocytes (PMID 30165057)
- Triethylenemelamine results in increased micronucleus organization, in Erythrocytes (PMID 30165057)
